SynGO synapse annotation of Rpl35
GO-CAM causal activity model. Organism: Mus musculus.
Rationale: 14/5/2018 Pim rule: NAS_CPLX_1 rationale: Polyribosomes are present in dendritic spines (PMID:12165474, electron microscopy). RL35 is a generally accepted constituent of the ribosome. No functions of RL35 are known independent from the ribosomal complex. Inference to term 'ribosome (GO:0005840)' part_of 'postsynapse (GO:0098794)' is trivial. C_ref CC: PMID:12165474 (dendritic spine head) P_inf CC: SynGO ID #3167 P_inf CC additional: - Bayes et al.(2012), PMID:23071613, TableS1, prep:psd - Distler et al.(2014), PMID:25211037, Table S1, prep:synapse Complex membership: v protein is a fixed member of the 60S ribosomal subunit complex. - Shown in crystal structure (PMID:28138070, see Fig.1, name: ul29) - GO annotations to 'structural constituent of ribosome' (ISO and IEA). Experimental description: "In-depth protein profiling of the postsynaptic density from mouse hippocampus using data-independent acquisition proteomics."
Gene products: Rpl35

Annotated activities:
1. activity of Rpl35 [author statement without traceable support: PMID 25211037]
   occurs in: ribosome (part of postsynapse) [PMID 25211037]